MNXR109963: beta-D-galactosyl-(1->3)-N-acetyl-beta-D-galactosaminide alpha-2,3-sialyltransferase

Reaction: CMP + GM1b = CMP-N-acetylneuraminate + Asialo-GM1
Not balanced or not checked.
Compounds:
- CMP (MNXM1103302; chebi:60377), C9H12N3O8P, charge -2, SMILES NC1=NC(=O)N([C@@H]2O[C@H](COP(=O)([O-])[O-])[C@@H](O)[C@H]2O)C=C1
- GM1b (MNXM735780; keggG:G00125)
- CMP-N-acetylneuraminate (MNXM728327; keggG:G10616)
- Asialo-GM1 (MNXM730797; keggG:G00124)
EC numbers: 2.4.3.2 (beta-D-galactosyl-(1->3)-N-acetyl-beta-D-galactosaminide alpha-2,3-sialyltransferase)

The same reaction in each source database:
- KEGG R05957: CMP-N-acetylneuraminate + Asialo-GM1 <=> CMP + GM1b
